ascFB
Escherichia coli K-12 MG1655, RegulonDB 14.5

Location: 2839524-2842414, forward strand
Promoter sequences: the transcription start is the capital letter

Genes in order:
1. ascF (b2715): β-glucoside specific PTS enzyme IIBC component
2. ascB (b2716): cryptic 6-phospho-β-glucosidase AscB

Transcription units:
- ascB, from promoter ascBp, start -48 from ascB, sequence gctcggctttgaggatattcctgttgaggaagcggctgcccaggcgcgaaagtatcagagCgtacaaccgaccgtcgccaa. Weak evidence, PMID 26121029, 1630307, 10829079.
- ascF, ascB, from promoter ascFp (sigma70), start -95 from ascF, sequence ataaaaaatgaacaattcactctcttgcttatttagtgacaactattcatgattttgtgaAaccggtttcttaattccgtt; activated by CRP-cyclic-AMP; repressed by AscG. Unrated evidence, PMID 1630307, 26121029, 10829079.
